MNXR182154: zeta-carotene desaturase

Reaction: ubiquinol-10 + 7,9,9'-tri-cis-neurosporene = ubiquinone-10 + 9,9'-di-cis-zeta-carotene
Mass and charge balanced.

The same reaction in each source database:
- ModelSEED rxn37057 (zeta-carotene desaturase; 9,9'-dicis-zeta-carotene desaturase; 9,9'-dicis-zeta-corotene:quinone oxidoreductase; RXN-11356.c.metaexp.CPD-9958_UBIQUINONE-10; ZDS): Ubidecarenone + 9,9'-Di-cis-zeta-carotene = 7,9,9'-tricis-Neurosporene + ubiquinol(10)
